Kinetic measurements of one enzymatic reaction
Medicago truncatula: anthocyanidin reductase (EC 1.3.1.77), MTR_4g092080 (Q84XT1). Source: Anthocyanidin reductases from Medicago truncatula and Arabidopsis thaliana (PMID 14725861).
  - forward direction; rate law Michaelis-Menten; recombinant; pH 6, 45 °C; Vmax 5e-09 ± 1.667e-09 mol s^-1 g^-1, concentration(Cyanidin) 0.0001 M, concentration(NADH) 0 to 0.012 M, Km(NADH) 0.00094 ± 0.000155 M, concentration(unknown compound) 0.5 mg/ml

Reaction: Cyanidin + NAD+ <-> H+ + (-)-Epicatechin + NADH (SABIO-RK)